Stomatal closure signalling pathways
Physiological impacts of ABA–JA interactions under water-limitation. Carlos de Ollas, et al. Plant Mol Biol. 2016;91:641-650. PMC4932129, Fig. 2

Stomatal closure signalling pathways. ABA produced in the guard cells or imported to the apoplast from other tissues unleashes the production of NO and ROS, the subsequent release of Ca2+ controls the activity of several ion channels causing decreased osmotic pressure in the cell, leading to H2O efflux and stomatal closure. This pathway can be activated by MeJA. Question marks highlight the lack of information on the individual activity of JA, MeJA and OPDA activating this pathway or modifying ABA biosynthesis. An alternative hydraulic pathway activated by ABA (Pantin et al. ) is described where ABA deactivates PIP aquaporins in the bundle sheath decreasing leaf hydraulic conductivity (Lleaf), which will decrease ψleaf and gs. Question marks reflect steps that are theorized but not sustained by experimental data. Mutants in red designate an interruption in the pathway that has been experimentally verified

Text mining of the figure suggests these Homo sapiens genes: MBTPS1, ABI2, KIN, ABI1
